Level of organisation: Cellular
Component: process cell differentiation (GO:0030154), object cell (GO:0005623), action abnormal
Upstream events: Altered, Gene Expression
Downstream events: Neural tube defects
Taxa (evidence): Mus musculus (moderate), Homo sapiens (high), Animals (high)
Life stages: Pregnancy (moderate), Embryo (high), Fetal (high), All life stages
Sex: Unspecific (moderate)

Name: Cell differentiation, altered
Key event 1560, AOP-Wiki

Part of:
- Histone deacetylase inhibition leads to neural tube defects (AOP 275, as key event)

How it works:
Cell differentiation is the process by which an undifferentiated cell develops into a specialized cell type with a distinct structure and function. Differentiation is a critical part of development because it results in cells with specialized characteristics like muscle, organ, neuron, and blood cells.
The stages of differentiation include a stem cell stage, a progenitor cell stage (also known as the transit-amplifying cell stage), and a terminally differentiated cell stage. In the stem cell stage, asymmetric stem cell division, with few exceptions, typically yields one daughter cell that rejoins the stem cell population and a second daughter cell that becomes targeted for differentiation and thus becomes a progenitor cell. In the progenitor cell stage, cell division produces additional daughter cells that are partly differentiated, becoming increasingly specialized with each round of cell division. Progenitor cells are restricted to a limited number of divisions before committing to a particular cell type. Terminal differentiation, in which cells become defined by specific properties, marks the end of cell division. (https://www.britannica.com/science/cell-differentiation)
Proper differentiation during embryonic development is regulated by the expression of genes at the right time and space. If key regulator genes are not expressed or wrongly expressed this leads to a different cell type.

How it is measured or detected:
Differentiation can be measured e.g. by in vitro hESC or iPSC based differentiation systems. Pre-requisite for this is a well characterized and homogenous cell population. Then it can be measured by the analysis of altered genes by gene set enrichment analysis (GEA) comparing control with potentially disturbed differentiation.
In the context of embryonic brain development, immunofluorescence on brain sections can be used with antibodies against neuronal differentiation markers such Tuj1, NeuN and betaIII-tubulin.

Taxonomic applicability:
Cell differentiation happens throughout all lifestages but is most critical and widespread during embryonic and fetal development. It is the central process by which cells are specialized into thier eventual forms and functions.
In postnatal life and adulthood differentiation continues but in a more specific context, i.e., tissue maintenance, repair, and response to injury, and at a much lower scale.
Differentiation is a fundamental characteristic of essentially all multicellular organisms.

References:
https://www.britannica.com/science/cell-differentiation